Organism: Homo sapiens

Receptors in cell-cell communication lists:
ENG (Endoglin): listed by Cellinker (via LIANA)

Ligand: TRIP6
Protein name: Thyroid receptor-interacting protein 6